LYRM2: pathway-derived functional interactions
Reactome functional interaction network. Organism: Homo sapiens.

LYRM2 acts on [activation] NDUFA1, NDUFA10, NDUFA11, NDUFA13, NDUFA2, NDUFA3, NDUFA5, NDUFA6, NDUFA7, NDUFA8, NDUFA9, NDUFAB1, NDUFAF3, NDUFAF4, NDUFAF7, NDUFB1, NDUFB10, NDUFB11, NDUFB2, NDUFB3, NDUFB4, NDUFB5, NDUFB7, NDUFB8, NDUFB9, NDUFC1, NDUFC2, NDUFS2, NDUFS3, NDUFS7, NDUFS8, TIMMDC1.